CellML model: Complex intracellular calcium oscillations. A theoretical exploration of possible mechanisms

Publication: PMID 17029867

Runs in PCEnv and COR. Reproduces published output (figure 12)
ABSTRACT: Intracellular Ca2+ oscillations are commonly observed in a large number of cell types in response to stimulation by an extracellular agonist. In most cell types the mechanism of regular spiking is well understood and models based on Ca2+-induced Ca2+ release (CICR) can account for many experimental observations. However, cells do not always exhibit simple Ca2+ oscillations. In response to given agonists, some cells show more complex behaviour in the form of bursting, i.e. trains of Ca2+ spikes separated by silent phases. Here we develop several theoretical models, based on physiologically plausible assumptions, that could account for complex intracellular Ca2+ oscillations. The models are all based on one- or two-pool models based on CICR. We extend these models by (i) considering the inhibition of the Ca2+-release channel on a unique intracellular store at high cytosolic Ca2+ concentrations, (ii) taking into account the Ca2+-activated degradation of inositol 1,4,5-trisphosphate (IP3), or (iii) considering explicitly the evolution of the Ca2+ concentration in two different pools, one sensitive and the other one insensitive to IP3. Besides simple periodic oscillations, these three models can all account for more complex oscillatory behaviour in the form of bursting. Moreover, the model that takes the kinetics of IP3 into account shows chaotic behaviour.
Complex intracellular calcium oscillations. A theoretical exploration of possible mechanisms, Jose A.M. Borghans, Genevieve Dupont, Albert Goldbeter, 1997, Biophysical Chemistry, 66, 25-41. PubMed ID: 17029867

Component Ca
  values: Z = 0.3 uM, Y = 0 uM, X = 0.5 uM, K_f = 0.5 per min, K = 1 per min
  d(Z)/dtime = V_in + -V_2i + V_3i + K_f * Y + -V_2s + V_3s + K_f * X + -K * Z
  d(Y)/dtime = V_2i + -V_3i + -K_f * Y
  d(X)/dtime = V_2s + -V_3s + -K_f * X
Component Ca_flux
  values: beta = 1
Component V_in
  values: v_0 = 0.015 uM per min, v_1 = 0.012 uM per min
  V_in = v_0 + v_1 * beta
Component V_2i
  values: V_M2i = 3.1 uM per min, K_2i = 0.005 uM
  V_2i = V_M2i * Z^2 / (K_2i^2 + Z^2)
Component V_3i
  values: V_M3i = 25 uM per min, K_3z = 0.022 uM, K_3y = 0.065 uM
  V_3i = V_M3i * Y^2 / (K_3y^2 + Y^2) * Z^2 / (K_3z^2 + Z^2)
Component V_2s
  values: V_M2s = 1.5 uM per min, K_2s = 0.0265 uM
  V_2s = V_M2s * Z^2 / (K_2s^2 + Z^2)
Component V_3s
  values: V_M3s = 0.169 uM per min, K_3s = 0.1 uM
  V_3s = beta * V_M3s * X^2 / (K_3s^2 + X^2)